# hsa-miR-642b-3p

Organism: Homo sapiens
Source: DIANA-TarBase

Experimentally supported targets (48):
SFT2D1, SNHG32, AKAP19, SERPINE1, LYPLAL1, LOXL2, CSTF3, MAPK8IP1, C3, DNAJB14, HADH, FKBP10, DST, NPTX1, CELF1, TMEM167B, SDC4, SCAMP5, HGSNAT, HLA-B, CDKN1A, YPEL5, UQCC1, ADAM9, TRIM32,
PIM1, MAFG, CALM1, PDE7A, CHD9, ZC3H11A, SLC29A1, PRKAR1A, KLF6, APOL6, WDFY3, INO80D, CHST9, AP3D1, HNRNPH2, GNG12, SELENOW, RELCH, MEF2D, LONRF2, ZNF367, TM4SF1, RALB
